Organism: Oceanobacillus iheyensis (strain DSM 14371 / CIP 107618 / JCM 11309 / KCTC 3954 / HTE831)

Sub-pathway: UDP from UMP (UMPK route)
Step 1 of 1: Uridylate kinase, gene pyrH (OB1588), UniProt Q8EQV1, EC 2.7.4.22
  UMP + ATP = UDP + ADP [RHEA:24400]
  Regulation: Allosterically activated by GTP. Inhibited by UTP.
  Location: Cytoplasm
  Evidence for the pathway: by sequence model

Sub-pathway: CTP from UDP
Step 2 of 2: CTP synthase, gene pyrG (OB3007), UniProt Q8EM53, EC 6.3.4.2
  UTP + L-glutamine + ATP + H2O = CTP + L-glutamate + ADP + phosphate + 2 H(+) [RHEA:26426]
  L-glutamine + H2O = L-glutamate + NH4(+) [RHEA:15889]
  UTP + NH4(+) + ATP = CTP + ADP + phosphate + 2 H(+) [RHEA:16597]
  Regulation: Allosterically activated by GTP, when glutamine is the substrate; GTP has no effect on the reaction when ammonia is the substrate. The allosteric effector GTP functions by stabilizing the protein conformation that binds the tetrahedral intermediate(s) formed during glutamine hydrolysis. Inhibited by the product CTP, via allosteric rather than competitive inhibition.
  Evidence for the pathway: by sequence model

Pathway: CTP biosynthesis via de novo pathway (pyrimidine metabolism) in Oceanobacillus iheyensis (strain DSM 14371 / CIP 107618 / JCM 11309 / KCTC 3954 / HTE831).
